beta-D-GlcA-(1->4)-beta-D-GlcA-(1->4)-beta-D-Glc-DolP (cpd33749) in ModelSEED biochemistry

formula C73H118O21P, charge -3, mass 1362.696; SMILES C/C(=C/CC/C(C)=C\CC/C(C)=C\CC/C(C)=C\CCC(C)CCOP(=O)([O-])O[C@H]1O[C@H](CO)[C@@H](O[C@@H]2O[C@H](C(=O)[O-])[C@@H](O[C@@H]3O[C@H](C(=O)[O-])[C@@H](O)[C@H](O)[C@H]3O)[C@H](O)[C@H]2O)[C@H](O)[C@H]1O)CC/C=C(/C)CC/C=C(/C)CC/C=C(/C)CC/C=C(\C)CC/C=C(\C)CCCC(C)C; InChIKey RQLSKGGBUZXVIW-SIFQJSMESA-K

Synonyms: beta-D-GlcA-(1->4)-beta-D-GlcA-(1->4)-alpha-D-Glc-DolP; beta-D-glucuronosyl-(1->4)-beta-D-glucuronosyl-(1->4)-alpha-D-glucosyl-(C55 omega-saturated dolichyl phosphate); beta-D-glucuronosyl-(1->4)-beta-D-glucuronosyl-(1->4)-beta-D-glucosyl-(C55 omega-saturated dolichyl phosphate)

MetaCyc CPD-17891

Formed in:
- UDPglucuronate + beta-D-GlcA-(1->4)-beta-D-Glc-DolP <=> UDP + H+ + beta-D-GlcA-(1->4)-beta-D-GlcA-(1->4)-beta-D-Glc-DolP (rxn41290)
Consumed in:
- beta-D-GlcA-(1->4)-beta-D-GlcA-(1->4)-beta-D-Glc-DolP <=> alpha-D-GalA-(1->4)-beta-D-GlcA-(1->4)-beta-D-Glc-DolP (rxn43032)